PRPP biosynthesis I

Organism: Homo sapiens
Source: HumanCyc (Pathway Commons 12) PWY0-662

Steps:

Reaction 1: ATP + D-ribose 5-phosphate = 5-phospho-alpha-D-ribose 1-diphosphate + AMP + H+
Equation: D-ribose 5-phosphate + ATP -> H+ + 5-phospho-alpha-D-ribose 1-diphosphate + AMP
Compartment: cytosol
Enzyme or catalyst: PPRibP (PRPS2) | Ribose-phosphate pyrophosphokinase 3 (PRPS1L1) | PPRibP (PRPS1) | ribose-phosphate pyrophosphokinase III (PRPS1L1) (EC 2.7.6.1)

Members (3): PRPS1, PRPS1L1, PRPS2